Trim11: innate immunity interactions
Curated in InnateDB. Organism: Mus musculus.

- Complex of 291 interactors (physical association; G3bp1 rna, Mug1 rna, Sepsecs rna, Kif24 rna, Rtn3 rna, Tmem210 rna, Bpifb5 rna, Bcas1 rna, Mamld1 rna, 4933411K16Rik rna, Mfge8 rna, Tead3 rna, Cope rna, P4htm rna, Dnttip1 rna, Rab11fip2 rna, Dnajc10 rna, Src rna, Fbxo28 rna, Fstl4 rna, Mrpl15 rna, Zc3h10 rna, Mob3b rna, Mt4 rna, Bdkrb1 rna, Hmox1 rna, 6030452D12Rik rna, Ubr3 rna, Ikbke rna, Ctnna1 rna, Dcaf7 rna, Kndc1 rna, Camk1g rna, Dcaf5 rna, Hira rna, Ranbp2 rna, Kpnb1 rna, Mink1 rna, BC025446 rna, 1700019G17Rik rna, Ddx17 rna, Taar9 rna, Pgf rna, Mapk8ip2 rna, Rps2 rna, Slc25a4 rna, Chid1 rna, Slc25a1 rna, Pycrl rna, Tmprss3 rna, Gm6460 rna, Draxin rna, Tnxb rna, Fus rna, Rangap1 rna, Stk17b rna, Gtpbp6 rna, Fgfr4 rna, Miox rna, 2310061C15Rik rna, Tnrc6c rna, Nlrc5 rna, Epn1 rna, Dlst rna, Neu1 rna, Asb13 rna, Rere rna, Luc7l2 rna, Srsf1 rna, Ccnc rna, Ebf4 rna, Chd4 rna, Mknk2 rna, Hadh rna, Scarf2 rna, 2310036O22Rik rna, Acsf2 rna, Cxcr4 rna, Ddi2 rna, Mtch2 rna, Zfp692 rna, Ifngr2 rna, March6 rna, Rundc3a rna, Snhg3 rna, Kpna2 rna, Sox15 rna, BC005537 rna, Hdac10 rna, Pcsk7 rna, Npm3 rna, Pfkl rna, Gabarap rna, Serpina10 rna, Ddx51 rna, Sdk2 rna, Csnk1g2 rna, Pi4ka rna, Rnf115 rna, Sumo3 rna, Gnpat rna, Masp2 rna, Tbrg4 rna, Vamp2 rna, Sdf2l1 rna, Alg9 rna, Cth rna, Parvg rna, Tssk5 rna, Sh3rf1 rna, Zranb2 rna, Sec24c rna, Recql5 rna, Psmd6 rna, Parl rna, Rsl24d1 rna, Rnf5 rna, Mdn1 rna, Rab4b rna, Rexo1 rna, Thumpd3 rna, Atp13a2 rna, Pou2af1 rna, Timm23 rna, Chd3 rna, Tmbim6 rna, Ifrd2 rna, Srsf5 rna, Gnas rna, Smg5 rna, Hnrnpab rna, Mal rna, Pex19 rna, Srpr rna, Rnf4 rna, Olfr1163 rna, Traf2 rna, Bap1 rna, Aspa rna, Shisa5 rna, Acaca rna, Ddx50 rna, Olfr684 rna, Rbx1 rna, Coq6 rna, Dtnb rna, Eif4g1 rna, Morc2a rna, Opn5 rna, Anapc2 rna, Lrrc33 rna, Rabggtb rna, Pdia6 rna, Tcf3 rna, Glt8d1 rna, Wdr61 rna, Inhbb rna, Adnp2 rna, Ilf3 rna, Ubp1 rna, Ranbp3 rna, R3hdm1 rna, Mcm7 rna, Xrn2 rna, Hiat1 rna, Mcm4 rna, Pa2g4 rna, P2rx4 rna, Dand5 rna, Slc29a1 rna, Elovl1 rna, Ccna2 rna, Rbm38 rna, Dtymk rna, Appbp2 rna, ORF61 rna, Mef2d rna, Mkrn1 rna, Tkt rna, Ddx49 rna, Dgkz rna, Amy1 rna, Nat10 rna, Ankzf1 rna, Cabin1 rna, Ptp4a2 rna, Lactb2 rna, Pml rna, Imp3 rna, Polr2d rna, Bst2 rna, Emd rna, 2010204K13Rik rna, D4Wsu53e rna, Lrrc71 rna, Rcl1 rna, Arhgap23 rna, Ahcy rna, Bhlhe40 rna, Cyb5r1 rna, Bag3 rna, Ivns1abp rna, Lphn1 rna, Ak2 rna, Spcs3 rna, Tug1 rna, Nedd8 rna, B4galt1 rna, Pitpnm2 rna, 2410001C21Rik rna, Actc1 rna, Rasal1 rna, Rnf123 rna, TDPOZ1 rna, 1300001I01Rik rna, Xrcc6bp1 rna, Rer1 rna, Cyb5b rna, Pcnp rna, Stmn1 rna, Nup62 rna, Gna11 rna, Ncapd2 rna, Dpp7 rna, Vipas39 rna, Arfgap1 rna, Cd72 rna, Mll2 rna, Klhdc2 rna, Mll3 rna, Rmnd1 rna, 2810008D09Rik rna, Wdr77 rna, Slc35c2 rna, Tlk2 rna, Pdcd6 rna, Irf3 rna, Rgl2 rna, Rrnad1 rna, Clk1 rna, BC005624 rna, Zcchc17 rna, Fermt3 rna, Dync1li1 rna, Ing4 rna, Ace rna, Mettl22 rna, Tef rna, Dnaja3 rna, Pafah1b3 rna, Pdcd11 rna, Atp2a1 rna, Sall1 rna, Ctsa rna, Atg4d rna, Rbm6 rna, Slc25a12 rna, Psmb7 rna, Dctn2 rna, Ino80 rna, Chtop rna, Fbxl3 rna, Bmi1 rna, Csnk1d rna, Arl1 rna, Clcn4-2 rna, Tuba3a rna, Oxct1 rna, Trim25 rna, Tbc1d23 rna, Pnp rna, Mbtd1 rna, Trim11 rna, Akt3 rna, Kif1c rna, Prpsap1 rna, Smap2 rna, Larp1 rna, Olfr456 rna, Supt4h1 rna, Spata2 rna, Uhrf1bp1l rna, Sae1 rna). rna immunoprecipitation, B cell, spleen, PMID 23553835